MNXR103489: RE0927

Reaction: UDP (MNXM1102128) + 3,5,3'-triiodothyroacetate-beta-D-glucuronoside (MNXM166095) + 2 H(+) (MNXM1) = UDP-alpha-D-glucuronate (MNXM1104890) + tiratricol (MNXM731200)
Mass and charge balanced.
Compounds:
- UDP (MNXM1102128; chebi:58223), C9H11N2O12P2, charge -3, SMILES O=C1C=CN([C@@H]2O[C@H](COP(=O)([O-])OP(=O)([O-])[O-])[C@@H](O)[C@H]2O)C(=O)N1
- 3,5,3'-triiodothyroacetate-beta-D-glucuronoside (MNXM166095; biggM:CE2887), C20H15I3O10, charge -2, SMILES O=C([O-])CC1=CC(I)=C(OC2=CC(I)=C(OC3O[C@@H](C(=O)[O-])[C@@H](O)[C@@H](O)[C@H]3O)C=C2)C(I)=C1
- H(+) (MNXM1; mnx:PROTON), H, charge 1, SMILES [H+]
- UDP-alpha-D-glucuronate (MNXM1104890; chebi:58052), C15H19N2O18P2, charge -3, SMILES O=C1C=CN([C@@H]2O[C@H](COP(=O)([O-])OP(=O)([O-])O[C@H]3O[C@H](C(=O)[O-])[C@@H](O)[C@H](O)[C@H]3O)[C@@H](O)[C@H]2O)C(=O)N1
- tiratricol (MNXM731200; chebi:40021), C14H9I3O4, charge 0, SMILES O=C(O)CC1=CC(I)=C(OC2=CC(I)=C(O)C=C2)C(I)=C1

The same reaction in each source database:
- BiGG RE0927R (RE0927): H+ + UDP C9H11N2O12P2 + 3,5,3'-triiodothyroacetate-beta-D-glucuronoside = UDP-D-glucuronate + 3,5,3'-triiodothyroacetate
- VMH RE0927C: UDP-D-glucuronate + 3,5,3-triiodothyroacetate => h + UDP + 3,5,3-triiodothyroacetate-beta-D-glucuronoside
- VMH RE0927R: UDP-D-glucuronate + 3,5,3-triiodothyroacetate => h + UDP + 3,5,3-triiodothyroacetate-beta-D-glucuronoside
